D-alanine biosynthesis in Shewanella frigidimarina (strain NCIMB 400)

Class: Amino-acid biosynthesis

Sub-pathway: D-alanine from L-alanine
Step 1 of 1: Alanine racemase, gene alr (Sfri_3345), UniProt Q07XT3, EC 5.1.1.1
  L-alanine = D-alanine [RHEA:20249]
  Cofactors: pyridoxal 5'-phosphate
  Function: Catalyzes the interconversion of L-alanine and D-alanine. May also act on other amino acids.
  Evidence for the pathway: by sequence model
